ORA (over-representation analysis) of the DEPs over- and underexpressed in the GB, IDH-wildtype subgroups (compared to LGG) using the STRING functional enrichment tool (KEGG, GO, and PPI)
Quantitative
Proteomic Analysis Reveals Different
Functional Subtypes among IDH-Wildtype Glioblastoma. Michèle Amer Salem, et al. J Proteome Res. 2025 Jun 16;24(7). PMC12235693, F4

ORA (over-representation analysis) of the DEPs over- and underexpressed in the GB, IDH-wildtype subgroups (compared to LGG) using the STRING functional enrichment tool (KEGG, GO, and PPI). (a) Translation (network nodes in red), ribosome proteins (green), and cell cycle/telomere regulation (blue) were dominantly increased in the 80 DEPs overexpressed in GB PN. The most enriched GO cellular compartment was the ribosome. (b) Functions involved in mitochondrial organization (network nodes in green), lipid metabolism (yellow), and pentose phosphate pathway (red) were enriched in the 64 DEPs underexpressed in GB PN. The most enriched GO cellular compartment was the mitochondrion (green). (c) Functional enrichment was seen in cell adhesion (network nodes in green), actin cytoskeleton (blue), and cell death/apoptosis (red) among the 89 DEPs overexpressed in GB CL. The most enriched GO cellular compartment was the endoplasmic reticulum (yellow). (d) Functional enrichment was seen in mitochondrial organization (network nodes in green), lipid metabolism (blue), and amino acid metabolism (red) among the 73 proteins underexpressed in GB CL. The most enriched GO cellular compartment was the mitochondrion (green). (e) Functional enrichment was seen in mitochondrial ATP synthesis (red) among the 14 overexpressed DEPs in GB MES. Note: results for the 14 DEPs underexpressed in GB MES are not shown, as these were seen only in GSEA (and not in ORA)

Automatic matches of the figure's words to Homo sapiens gene names (unchecked): UGDH, STRAP, NASP, CAPG, HEBP2, MSN, PPCS, SCYL2, ACBD5, SYVN1, MVD, TMLHE, DNAJC30, VARS2, SLC25A18, ARHGAP12, IGSF21, PRDX3, MPST, SLITRK2, TST, MICU1, KIAA1671, MAVS, TINAGL1, GFER, DUT, SPG11, AP5B1, SLC25A1, PCCB, TK2, MRPS6, FN3K, ADO, PCCA, ACSS1, AK3, AIG1, GIMAP1, MOCS1, CPT1A, CDS2, SCD, FN3KRP, CIAO2B, BCR, MBOAT2, UPF3A, CDIPT, ALDOC, MTX1, SYAP1, GOPC, TTC1, HEBP1, RALBP1, NDUFA7, NDUFA8, SSH3, NAP1L5, CAMK2D, S100A13, EPS15L1
